Organism: Homo sapiens
Source: GPCRdb, subfamily

Members (11):
1. FZD1, FZD10, FZD2, FZD3, FZD4, FZD5, FZD6, FZD7, FZD8, FZD9, SMO

Category: Frizzled